MNXR199774: L-cysteine--[L-cysteinyl-carrier protein] ligase

Reaction: diphosphate (MNXM11) + L-cysteinyl-[non-ribosomal peptide synthase AprH] (MNXM1562837) + AMP (MNXM728294) = a holo-[non-ribosomal peptide synthase AprH] (MNXM1563182) + ATP (MNXM3) + L-cysteine (MNXM738068)
Mass and charge balanced.
Compounds:
- diphosphate (MNXM11; chebi:33019), HO7P2, charge -3, SMILES [H]OP(=O)([O-])OP(=O)([O-])[O-]
- L-cysteinyl-[non-ribosomal peptide synthase AprH] (MNXM1562837; metacycM:Cys-AprH), C17H31N4O9PS2*2, charge 0, SMILES [*]N[C@@H](COP(=O)([O-])OCC(C)(C)[C@@H](O)C(=O)NCCC(=O)NCCSC(=O)[C@@H]([NH3+])CS)C([*])=O
- AMP (MNXM728294; chebi:456215), C10H12N5O7P, charge -2, SMILES NC1=NC=NC2=C1N=CN2[C@@H]1O[C@H](COP(=O)([O-])[O-])[C@@H](O)[C@H]1O
- a holo-[non-ribosomal peptide synthase AprH] (MNXM1563182; metacycM:holo-Cysteinyl-PCP-AprH), C14H25N3O8PS*2, charge -1, SMILES [*]N[C@@H](COP(=O)([O-])OCC(C)(C)[C@@H](O)C(=O)NCCC(=O)NCCS)C([*])=O
- ATP (MNXM3; chebi:30616), C10H12N5O13P3, charge -4, SMILES NC1=NC=NC2=C1N=CN2[C@@H]1O[C@H](COP(=O)([O-])OP(=O)([O-])OP(=O)([O-])[O-])[C@@H](O)[C@H]1O
- L-cysteine (MNXM738068; chebi:35235), C3H7NO2S, charge 0, SMILES [NH3+][C@@H](CS)C(=O)[O-]
EC numbers: 6.2.1.69 (L-cysteine--[L-cysteinyl-carrier protein] ligase)

The same reaction in each source database:
- MetaCyc RXN-23083: L-cysteine + a holo-[non-ribosomal peptide synthase AprH] + ATP => L-cysteinyl-[non-ribosomal peptide synthase AprH] + AMP + diphosphate
